# Trifluperidol
KEGG drug group DG00886

## Class
- Neuropsychiatric agent
- DG01478  Dopamine antagonist
- DG01474  Dopamine D2-receptor antagonist
- DG03200  Antipsychotic agent
- DG01940  Butyrophenone derivative

## Members
- D02625  Trifluperidol (USAN/INN)
- D08637  Trifluperidol hydrochloride

## Comment
- ATC code: N05AD02
